L-fucose degradation in Shigella flexneri

Class: Carbohydrate degradation

Sub-pathway: L-lactaldehyde and glycerone phosphate from L-fucose
Step 1 of 3: L-fucose isomerase, gene fucI (SF2816), UniProt P69923, EC 5.3.1.25
  L-fucose = L-fuculose [RHEA:17233]
  Cofactors: Mn(2+)
  Location: Cytoplasm
Step 3 of 3: L-fuculose phosphate aldolase, gene fucA (SF2814), UniProt P0AB88, EC 4.1.2.17
  L-fuculose 1-phosphate = (S)-lactaldehyde + dihydroxyacetone phosphate [RHEA:12933]
  Cofactors: Zn(2+)
  Function: Involved in the degradation of L-fucose and D-arabinose. Catalyzes the reversible cleavage of L-fuculose 1-phosphate (Fuc1P) to yield dihydroxyacetone phosphate (DHAP) and L-lactaldehyde.
  Evidence for the pathway: by sequence model
